Reaction: (R)-lactate + 2 an oxidized c-type cytochrome = pyruvate + 2 Cytochrome c2
Not balanced or not checked.
Compounds:
- (R)-lactate (MNXM1371362; chebi:16004), C3H5O3, charge -1, SMILES C[C@@H](O)C(=O)[O-]
- an oxidized c-type cytochrome (MNXM230; metacycM:Cytochromes-C-Oxidized), C34H32FeN4O4S2*2, charge -1, SMILES [*]SC(C)C1=C(C)C2=CC3=C(C(C)S[*])C(C)=C4C=C5C(C)=C(CCC(=O)[O-])C6=[N+]5[Fe-]5(N7C(=CC1=[N+]25)C(C)=C(CCC(=O)[O-])C7=C6)N43
- pyruvate (MNXM23; chebi:15361), C3H3O3, charge -1, SMILES CC(=O)C(=O)[O-]
- Cytochrome c2 (MNXM731962; seedM:cpd00110), C42H42FeN8O8S2*4, charge -2, SMILES [*]NC(=O)[C@H](CSC(C)C1=C(C)C2=N/C1=C\C1=C(C)C(CCC(=O)[O-])=C3/C=C4\N=C(/C=C5/C(C)=C(C(C)SC[C@H](NC([*])=O)C(=O)N[*])/C(=C/2)N5[Fe]N13)C(C)=C4CCC(=O)[O-])NC([*])=O

The same reaction in each source database:
- ModelSEED: D-Lactate + 2 Cytochromes-C-Oxidized = Pyruvate + 2 H+ + 2 Cytochrome c2+

Names: D-lactate dehydrogenase (cytochrome); rxn236_m
EC numbers: 1.1.2.4 (D-lactate dehydrogenase (cytochrome))
Source identifiers: ModelSEED rxn32368
MetaNetX MNXR180151
